EC 3.2.1.114: mannosyl-oligosaccharide 1,3-1,6-alpha-mannosidase

Reaction catalysed:
- N(4)-{beta-D-GlcNAc-(1->2)-alpha-D-Man-(1->3)-[alpha-D-Man-(1->3)-[alpha-D-Man-(1->6)]-alpha-D-Man-(1->6)]-beta-D-Man-(1->4)-beta-D-GlcNAc-(1->4)-beta-D-GlcNAc}-L-asparaginyl-[protein] + 2 H2O = 2 alpha-D-mannopyranose + an N(4)-{beta-D-GlcNAc-(1->2)-alpha-D-Man-(1->3)-[alpha-D-Man-(1->6)]-beta-D-Man-(1->4)-beta-D-GlcNAc-(1->4)-beta-D-GlcNAc}-L-asparaginyl-[protein]
Other names: ManII; mannosidase II
Comments:
- The enzyme, found in plants and animals, participates in the processing of N-glycans in the Golgi apparatus.
- It removes two mannosyl residues, one linked by alpha1,3 linkage, and the other linked by alpha1,6 linkage, both of which are removed by the same catalytic site.
- The enzyme is sensitive to swainsonine.
Class: Hydrolases (EC 3.-.-.-) > Glycosylases (EC 3.2.-.-) > Glycosidases, i.e. enzymes hydrolyzing O- and S-glycosyl compounds (EC 3.2.1.-)
Rhea reactions: N(4)-{beta-D-GlcNAc-(1->2)-alpha-D-Man-(1->3)-[alpha-D-Man-(1->3)-[alpha-D-Man-(1->6)]-alpha-D-Man-(1->6)]-beta-D-Man-(1->4)-beta-D-GlcNAc-(1->4)-beta-D-GlcNAc}-L-asparaginyl-[protein] + 2 H2O = 2 alpha-D-mannopyranose + an N(4)-{beta-D-GlcNAc-(1->2)-alpha-D-Man-(1->3)-[alpha-D-Man-(1->6)]-beta-D-Man-(1->4)-beta-D-GlcNAc-(1->4)-beta-D-GlcNAc}-L-asparaginyl-[protein] (RHEA:56052)
Cofactors recorded on its proteins: Zn(2+) (8)
Pathways recorded on its proteins:
- Protein modification; protein glycosylation (8)

Swiss-Prot proteins (8 in 6 organisms):
- Arabidopsis thaliana (Mouse-ear cress): GMII (Q9LFR0)
- Drosophila melanogaster (Fruit fly): alpha-Man-IIa (Q24451)
- Homo sapiens (Human): MAN2A1 (Q16706), MAN2A2 (P49641)
- Mus musculus (Mouse): Man2a1 (P27046), Man2a2 (Q8BRK9)
- Rattus norvegicus (Rat): Man2a1 (P28494)
- Spodoptera frugiperda (Fall armyworm): O18497
